Enzyme: arylalkyl acylamidase
EC 3.5.1.76
Class: Hydrolases > Acting on carbon-nitrogen bonds, other than peptide bonds > In linear amides
Systematic name: N-acetylarylalkylamine amidohydrolase
Also called: aralkyl acylamidase

## Reaction
* N-acetylarylalkylamine + H2O = arylalkylamine + acetate

## Reactions in KEGG
* N-Acetylarylalkylamine + H2O <=> Arylalkylamine + Acetate (R04727)

## Substrates
* N-acetylarylalkylamine; H2O

## Products
* arylalkylamine; acetate

## Comment
* Identified in Pseudomonas putida. Strict specificity for N-acetyl arylalkylamines, including N-acetyl-2-phenylethylamine, N-acetyl-3-phenylpropylamine, N-acetyldopamine, N-acetyl-serotonin and melatonin. It also accepts arylalkyl acetates but not acetanilide derivatives, which are common substrates of EC 3.5.1.13, aryl acylamidase.

## History
* EC 3.5.1.76 created 1999

## References
* Shimizu S et al. Purification and characterization of a novel enzyme, arylalkyl acylamidase, from Pseudomonas putida Sc2. Eur J Biochem 209:375-82 (1992) PMID:1396711
